LRPAP1: innate immunity interactions
Curated in InnateDB. Organism: Homo sapiens.

LRPAP1 interacts with CREB1 (physical association; LRPAP1 dna). chromatin immunoprecipitation array, lymphocyte, chronic myeloid leukemia cell line, PMID 18160048